Asb15: innate immunity interactions
Curated in InnateDB. Organism: Mus musculus.

- Tox3 interacts with Asb15 (physical association). pull down, PMID 20211142